Type: protein
Organism: Homo sapiens

Curated causal relations that act on it:
- [this protein] ([this protein]) up-regulates the activity of [this protein] by phosphorylation at Tyr602 (IYIDPFTyEDPNEAV).
  Evidence (PMID 10572014; in vitro): Our results demonstrate that autophosphorylation tyrosine 611 in the juxtamembrane region of chicken [this protein] is critical for the association of the Src SH2 domain.
- BTF3 (Transcription factor BTF3) increases the expression of [this protein] by transcriptional regulation (indirect).
  Evidence (PMID 17312387; Homo sapiens, pancreatic cancer cell): In contrast, BTF3 silencing resulted in down-regulation of several cancer-associated genes, including [this protein], ABL2, HPSE2 and ATM, and up-regulation of KRAG, RRAS2, NFkappa-B, MRVI1, MADCAM1 and others. In conclusion, BTF3 is overexpressed in PDAC, where it acts as a transcriptional regulator rather than a direct modulator of apoptosis.
- ABL1 (Tyrosine-protein kinase ABL1) down-regulates [this protein] by phosphorylation.
  Evidence (PMID 11494128; Homo sapiens, neuron): Two-hybrid screens identified regions of abl and arg that bind to the [this protein] and epha4 receptors, suggesting a novel signaling connection involving the two kinase families.The connection between [this protein] and Abl/Arg appears to be reciprocal. Activated [this protein] causes tyrosine phosphorylation of Abl and Arg, and vice versa. Interestingly, treatment of COS cells and B35 neuronal-like cells with ephrin-B1 to activate endogenous [this protein] decreased the kinase activity of endogenous Abl.

Regulated entity: EPHB2
Identifier: P29323
Protein name: Ephrin type-B receptor 2